MNXR160566: reaction in the MetaNetX namespace

Reaction: Phosphatidylglycerol dioctadecanoyl (MNXM1093979) = Stearoylcardiolipin (MNXM1094152) + glycerol (MNXM89612)
Not balanced or not checked.
Compounds:
- Phosphatidylglycerol dioctadecanoyl (MNXM1093979; biggM:phosglcdioctdec)
- Stearoylcardiolipin (MNXM1094152; biggM:strcdlpn)
- glycerol (MNXM89612; chebi:17754), C3H8O3, charge 0, SMILES OCC(O)CO

The same reaction in each source database:
- BiGG PGOSC: Glycerol + Stearoylcardiolipin = Phosphatidylglycerol dioctadecanoyl
